Organism: Lactobacillus acidophilus NCFM
Source: RegPrecise 3
Regulator type: RNA regulatory element
Size: 2 genes in 1 operons
Method: comparative genomics reconstruction; positions are relative to the first gene's start codon

Regulated operons:
- hisS-aspS. Element: AATTATCGATGACGA... at -236 (score 37.8). Genes: hisS (LBA0935): Histidyl-tRNA synthetase (EC 6.1.1.21); aspS (LBA0936): Aspartyl-tRNA synthetase (EC 6.1.1.12).

Regulon: T-box(Asp) regulon
Biological process: Amino acid metabolism
Effector: Asp-tRNA
Regulator family: RF00230
Regulog: T-box(Asp) - Lactobacillaceae
